A KEGG ortholog group

## Reactions catalysed
  Hydroxychlorobactene glucoside <=> Hydroxychlorobactene glucoside ester (R07545)
  1'-Hydroxy-gamma-carotene glucoside <=> 1'-Hydroxy-gamma-carotene glucoside ester (R07547)

## Pathways
  Carotenoid biosynthesis (map00906)
  Biosynthesis of secondary metabolites (map01110)

The ortholog described above: chlorobactene lauroyltransferase
KEGG ortholog K14598
Symbol: cruD
